A lipid-related gene of Macaca mulatta (LIPID MAPS Proteome Database).

The entry described above is MIOX, myo-inositol oxygenase (Macaca mulatta).